Isopentenyl diphosphate biosynthesis via DXP pathway in Alkaliphilus metalliredigens (strain QYMF)

Class: Isoprenoid biosynthesis

Sub-pathway: isopentenyl diphosphate from 1-deoxy-D-xylulose 5-phosphate
Step 2 of 6: 2-C-methyl-D-erythritol 4-phosphate cytidylyltransferase, gene ispD (Amet_4506), UniProt A6TWL0, EC 2.7.7.60
  2-C-methyl-D-erythritol 4-phosphate + CTP + H(+) = 4-CDP-2-C-methyl-D-erythritol + diphosphate [RHEA:13429]
  Evidence for the pathway: by sequence model
Step 3 of 6: 4-diphosphocytidyl-2-C-methyl-D-erythritol kinase, gene ispE (Amet_4604), UniProt A6TWV7, EC 2.7.1.148
  4-CDP-2-C-methyl-D-erythritol + ATP = 4-CDP-2-C-methyl-D-erythritol 2-phosphate + ADP + H(+) [RHEA:18437]
  Evidence for the pathway: by sequence model
Step 4 of 6: 2-C-methyl-D-erythritol 2,4-cyclodiphosphate synthase, gene ispF (Amet_4505), UniProt A6TWK9, EC 4.6.1.12
  4-CDP-2-C-methyl-D-erythritol 2-phosphate = 2-C-methyl-D-erythritol 2,4-cyclic diphosphate + CMP [RHEA:23864]
  Cofactors: a divalent metal cation
  Evidence for the pathway: by sequence model
Step 6 of 6: 4-hydroxy-3-methylbut-2-enyl diphosphate reductase, gene ispH (Amet_2625), UniProt A6TRF9, EC 1.17.7.4
  isopentenyl diphosphate + 2 oxidized [2Fe-2S]-[ferredoxin] + H2O = (2E)-4-hydroxy-3-methylbut-2-enyl diphosphate + 2 reduced [2Fe-2S]-[ferredoxin] + 2 H(+) [RHEA:24488]
  dimethylallyl diphosphate + 2 oxidized [2Fe-2S]-[ferredoxin] + H2O = (2E)-4-hydroxy-3-methylbut-2-enyl diphosphate + 2 reduced [2Fe-2S]-[ferredoxin] + 2 H(+) [RHEA:24825]
  Cofactors: [4Fe-4S] cluster
  Evidence for the pathway: by sequence model
